S(6)-acetyldihydrolipoamide (Homo sapiens): relations recorded in HumanCyc
The pairs below are inferred automatically from reactions and complexes. Any citations are for those, not for the pair itself.

S(6)-acetyldihydrolipoamide is produced from (R)-dihydrolipoamide; acetyl-CoA(4-).